Pathway figure: CILP function and regulation in NP cells by TGFB and IGF-1
Paper: Cartilage intermediate layer protein affects the progression of intervertebral disc degeneration by regulating the extracellular microenvironment (Review). Libangxi Liu, et al. Int J Mol Med. 2021 Feb;47(2):475-484. PMC7797476, F4
Text mining of the figure suggests these Homo sapiens genes: IGF1, CILP, IVD, SMAD2, SMAD3
Text mining of the figure suggests these Mus musculus genes: Cilp, Ivd, Smad2, Smad3

Caption: Schematic representation of CILP function and regulation in NP cells by TGF-β and IGF-1. CILP inhibits SMAD2/3 phosphorylation, either directly or by interfering with TGF-β binding to its receptor TGFR, ultimately inhibiting the TGF-β/SMAD signaling pathway. In addition, CILP can inhibit the binding of IGF-1 and its receptor IGFR1. Furthermore, CILP can inhibit the function of the combination of IGF-1 and IGFR1 in NP cells and interfere with the PI3K/AKT signaling pathway, eventually leading to a decrease in ECM production, aggrecan expression, and growth and differentiation of intervertebral disc cells. CILP, cartilage intermediate layer protein; NP, nucleus pulposus; TGF-β, transforming growth factor-β; IGF-1, insulin-like growth factor-1; TGFR, transforming growth factor-β receptors; SMAD, mothers against decapentaplegic homolog; PI3K, phosphatidylinositol-3 kinase; IGFR1, IGF-1 cell surface receptors; ECM, extracellular matrix.
